Pathway: (R)-pantothenate biosynthesis
Organism: Pseudomonas syringae pv. syringae (strain B728a)

Class: Cofactor biosynthesis

Sub-pathway: (R)-pantoate from 3-methyl-2-oxobutanoate
Step 1 of 2: 3-methyl-2-oxobutanoate hydroxymethyltransferase, gene panB (Psyr_0828), UniProt Q4ZY86, EC 2.1.2.11
  (6R)-5,10-methylene-5,6,7,8-tetrahydrofolate + 3-methyl-2-oxobutanoate + H2O = 2-dehydropantoate + (6S)-5,6,7,8-tetrahydrofolate [RHEA:11824]
  Cofactors: Mg(2+)
  Location: Cytoplasm
  Function: Catalyzes the reversible reaction in which hydroxymethyl group from 5,10-methylenetetrahydrofolate is transferred onto alpha-ketoisovalerate to form ketopantoate.
  Evidence for the pathway: by sequence model

Sub-pathway: (R)-pantothenate from (R)-pantoate and beta-alanine
Step 1 of 1: Pantothenate synthetase, gene panC (Psyr_0827), UniProt Q4ZY87, EC 6.3.2.1
  (R)-pantoate + beta-alanine + ATP = (R)-pantothenate + AMP + diphosphate + H(+) [RHEA:10912]
  Location: Cytoplasm
  Function: Catalyzes the condensation of pantoate with beta-alanine in an ATP-dependent reaction via a pantoyl-adenylate intermediate.
  Evidence for the pathway: by sequence model
